Ortholog: DnaJ homolog subfamily A member 1
KEGG ortholog K09502
Symbol: DNAJA1

Pathways
* Protein processing in endoplasmic reticulum (map04141)

Functional classification
* KEGG Orthology (KO) > Brite Hierarchies > Protein families: genetic information processing > Chaperones and folding catalysts
* KEGG Orthology (KO) > Brite Hierarchies > Protein families: genetic information processing > Membrane trafficking
* Chaperones and folding catalysts > Heat shock proteins > HSP40 / DNAJ
* Membrane trafficking > Autophagy > Chaperone mediated autophagy (CMA) > Co-chaperones

Genes in model organisms
* Homo sapiens (human): DNAJA1
* Mus musculus (house mouse): Dnaja1
* Drosophila melanogaster (fruit fly): Droj2
* Caenorhabditis elegans (nematode): dnj-12
* Rattus norvegicus (rat): Dnaja1
* Danio rerio (zebrafish): dnaja1

References
* Leng CH et al. Isolation and characterization of a DnaJ-like protein in rats: the C-terminal 10-kDa domain of hsc70 is not essential for stimulating the ATP-hydrolytic activity of hsc70 by a DnaJ-like protein. Protein Sci 7:1186-94 (1998) PMID:9605323
